Text mining of the figure suggests these Drosophila melanogaster genes: GNBP1, GNBP3, PGRP-SA, PGRP-SD, modSP, psh, grass, SPE, spz, Dif, Drs

Caption: Model of Spn1 regulation of the Toll-mediated innate immune response. Three separate side branches of the Toll signaling pathway are activated either by microbial cell wall PRRs (GNBP3, for fungi and yeasts; GNBP1, PGRP-SA, and PGRP-SD for Gram-positive bacteria) or danger-signaling (virulence factors). These three side branches of the pathway converge on SPE, which activates Spz (the ligand of Toll). The intracellular Toll pathway signals trough Dif to activate the expression of Drs and other antimicrobial peptides in the fat body. The GNBP3 and danger-signaling branches of the Toll signaling pathway are regulated independently by Spn1 and nec. Both of these serpins represent nonredundant genetic functions, and the lack activates Drs expression.
Paper: Spn1 Regulates the GNBP3-Dependent Toll Signaling Pathway in Drosophila melanogaster. Ane Fullaondo, et al. Mol Cell Biol. 2011 Jul;31(14):2960-2972. PMC3133405, F9
Pathway figure: Model of Spn1 regulation of the Toll-mediated innate immune response
